Pathway: L-methionine biosynthesis via salvage pathway
Organism: Bacillus licheniformis (strain ATCC 14580 / DSM 13 / JCM 2505 / CCUG 7422 / NBRC 12200 / NCIMB 9375 / NCTC 10341 / NRRL NRS-1264 / Gibson 46)

Class: Amino-acid biosynthesis

Sub-pathway: S-methyl-5-thio-alpha-D-ribose 1-phosphate from S-methyl-5'-thioadenosine (hydrolase route)
Step 1 of 2: 5'-methylthioadenosine/S-adenosylhomocysteine nucleosidase, gene mtnN (BLi02855), UniProt Q65GT9, EC 3.2.2.9
  S-adenosyl-L-homocysteine + H2O = S-(5-deoxy-D-ribos-5-yl)-L-homocysteine + adenine [RHEA:17805]
  S-methyl-5'-thioadenosine + H2O = 5-(methylsulfanyl)-D-ribose + adenine [RHEA:13617]
  5'-deoxyadenosine + H2O => 5-deoxy-D-ribose + adenine [RHEA:29859]
  Evidence for the pathway: by sequence model
Step 2 of 2: Methylthioribose kinase, gene mtnK (BLi01512), UniProt Q65KK1, EC 2.7.1.100
  5-(methylsulfanyl)-D-ribose + ATP = 5-(methylsulfanyl)-alpha-D-ribose 1-phosphate + ADP + H(+) [RHEA:22312]
  Function: Catalyzes the phosphorylation of methylthioribose into methylthioribose-1-phosphate.
  Evidence for the pathway: by sequence model

Sub-pathway: L-methionine from S-methyl-5-thio-alpha-D-ribose 1-phosphate
Step 1 of 6: Methylthioribose-1-phosphate isomerase, gene mtnA (BLi01511), UniProt Q65KK2, EC 5.3.1.23
  5-(methylsulfanyl)-alpha-D-ribose 1-phosphate = 5-(methylsulfanyl)-D-ribulose 1-phosphate [RHEA:19989]
  Evidence for the pathway: by sequence model
Step 2 of 6: Bifunctional enzyme MtnB/MtnX, gene mtnB/mtnX (BLi01516), UniProt Q65KJ7, EC 4.2.1.109, 3.1.3.87
  5-(methylsulfanyl)-D-ribulose 1-phosphate = 5-methylsulfanyl-2,3-dioxopentyl phosphate + H2O [RHEA:15549]
  2-hydroxy-5-methylsulfanyl-3-oxopent-1-enyl phosphate + H2O = 1,2-dihydroxy-5-(methylsulfanyl)pent-1-en-3-one + phosphate [RHEA:14481]
  Cofactors: Zn(2+)
  Function: Catalyzes the dehydration of methylthioribulose-1-phosphate (MTRu-1-P) into 2,3-diketo-5-methylthiopentyl-1-phosphate (DK-MTP-1-P).
  Function: Dephosphorylates 2-hydroxy-3-keto-5-methylthiopentenyl-1-phosphate (HK-MTPenyl-1-P) yielding 1,2-dihydroxy-3-keto-5-methylthiopentene (DHK-MTPene).
Step 3 of 6: 2,3-diketo-5-methylthiopentyl-1-phosphate enolase, gene mtnW (BLi01515), UniProt Q65KJ8, EC 5.3.2.5
  5-methylsulfanyl-2,3-dioxopentyl phosphate = 2-hydroxy-5-methylsulfanyl-3-oxopent-1-enyl phosphate [RHEA:18769]
  Cofactors: Mg(2+)
  Function: Catalyzes the enolization of 2,3-diketo-5-methylthiopentyl-1-phosphate (DK-MTP-1-P) into 2-hydroxy-3-keto-5-methylthiopentenyl-1-phosphate (HK-MTPenyl-1-P).
  Evidence for the pathway: by sequence model
Step 4 of 6: Bifunctional enzyme MtnB/MtnX, gene mtnB/mtnX (BLi01516), UniProt Q65KJ7, EC 4.2.1.109, 3.1.3.87
  5-(methylsulfanyl)-D-ribulose 1-phosphate = 5-methylsulfanyl-2,3-dioxopentyl phosphate + H2O [RHEA:15549]
  2-hydroxy-5-methylsulfanyl-3-oxopent-1-enyl phosphate + H2O = 1,2-dihydroxy-5-(methylsulfanyl)pent-1-en-3-one + phosphate [RHEA:14481]
  Cofactors: Zn(2+)
Step 5 of 6: Acireductone dioxygenase, gene mtnD (BLi01517), UniProt Q65KJ6, EC 1.13.11.54, 1.13.11.53
  1,2-dihydroxy-5-(methylsulfanyl)pent-1-en-3-one + O2 = 3-(methylsulfanyl)propanoate + CO + formate + 2 H(+) [RHEA:14161]
  1,2-dihydroxy-5-(methylsulfanyl)pent-1-en-3-one + O2 = 4-methylsulfanyl-2-oxobutanoate + formate + 2 H(+) [RHEA:24504]
  Cofactors: Fe(2+), Ni(2+)
  Function: Catalyzes 2 different reactions between oxygen and the acireductone 1,2-dihydroxy-3-keto-5-methylthiopentene (DHK-MTPene) depending upon the metal bound in the active site. Fe-containing acireductone dioxygenase (Fe-ARD) produces formate and 2-keto-4-methylthiobutyrate (KMTB), the alpha-ketoacid precursor of methionine in the methionine recycle pathway. Ni-containing acireductone dioxygenase (Ni-ARD) produces methylthiopropionate, carbon monoxide and formate, and does not lie on the methionine recycle pathway.
  Evidence for the pathway: by sequence model
